Polysaccharide From Eupolyphaga sinensis Walker With Anti-HBV Activities In Vitro and In Vivo
A Polysaccharide From Eupolyphaga sinensis Walker With Anti-HBV Activities In Vitro and In Vivo . Xue Zhang, et al. Front Pharmacol. 2022;13:827128. PMC8928433, F7

Schema of ESPS against HBV. ESPS promotes the expression of TLR4, thereby activating interferon signaling pathway and inflammatory signaling pathway to play an indirect antiviral role, or activating ERK pathway to directly inhibit HBV promoter activity and inhibit HBV replication.

Text mining of the figure suggests these Homo sapiens genes: IRF3, TLR4, MYD88, HNF4A
